Organism: Caenorhabditis elegans
Source: miRTarBase
Content: experimentally tested microRNA to target interactions; genes are those of the organism named

Repressed targets with strong evidence (4):
- ptp-1 (Tyrosine-protein phosphatase 1): GFP reporter assay, Other (site UGUGUUUCCAUUGUACAAAA); PMID 16921378
- F55G1.12: GFP reporter assay, Other; PMID 16921378
- cog-1 (Homeobox domain-containing protein): Reporter assay; GFP reporter assay (site CGUCACUUAUACAAAA, CGUCACUUAUAAAAAA); PMID 18463285, 16921378, 14685240
- nsy-1 (Mitogen-activated protein kinase kinase kinase nsy-1;mitogen-activated protein kinase kinase kinase): GFP reporter assay, Other; PMID 16921378

Tested and not found to be a functional target (10):
- tofu-1 (Schlafen-like protein 1): GFP reporter assay; PMID 16921378
- T20G5.9 (Partner of Y14 and mago): GFP reporter assay; PMID 16921378
- glb-1 (Globin-like protein): GFP reporter assay; PMID 16921378
- acl-5 (Phospholipid/glycerol acyltransferase domain-containing protein): GFP reporter assay; PMID 16921378
- fkh-8 (Forkhead box protein pes-1): GFP reporter assay; PMID 16921378
- T23E1.1 (Sulfatase domain-containing protein): GFP reporter assay; PMID 16921378
- T05C12.8 (ANK_REP_REGION domain-containing protein): GFP reporter assay; PMID 16921378
- aex-4 (t-SNARE protein aex-4): GFP reporter assay; PMID 16921378
- hlh-8 (Twist-related protein): GFP reporter assay; PMID 16921378
- T04C9.2 (uncharacterized protein): GFP reporter assay; PMID 16921378

microRNA: cel-lsy-6-3p
